Text mining of the figure suggests these Homo sapiens genes: LAPTM5, RAC1, PRAC1

Caption: Graphical representation of the role and signaling of LAPTM5 in cardiac hypertrophy. LAPTM5 binds to Rac1, inhibiting cardiac hypertrophy by suppressing the MEK-ERK1/2 pathway.
Paper: Lysosomal-Associated Protein Transmembrane 5 Functions as a Novel Negative Regulator of Pathological Cardiac Hypertrophy. Lu Gao, et al. Front Cardiovasc Med. 2021;8:740526. PMC8526538, F8
Pathway figure: Lysosomal-Associated Protein Transmembrane 5 Functions as a Novel Negative Regulator of Pathological Cardiac Hypertrophy
